TEX10: innate immunity interactions
Curated in InnateDB. Organism: Homo sapiens.

- RNF2 interacts with TEX10 (physical association). anti bait coimmunoprecipitation, epithelial cell, prostate gland, PMID 24457600; affinity chromatography technology, PMID 24457600